MNXR204970: reaction in the MetaNetX namespace

Reaction: glycyl-L-methionine [side 1] = glycyl-L-methionine [side 2]
Mass and charge balanced. Transport between compartments.
Compounds:
- glycyl-L-methionine (MNXM1370109; chebi:74393), C7H14N2O3S, charge 0, SMILES CSCC[C@H](NC(=O)C[NH3+])C(=O)[O-]

The same reaction in each source database:
- VMH GLYMETtex: Glycyl-L-methionine [extracellular] => Glycyl-L-methionine [periplasm]
